A compound

Properties:
- Formula: C5H9N2O6PR2

Reactions:
- ATP + [Protein]-L-threonine <=> ADP + this compound (R13189, EC 2.7.11.35, 2.7.11.38)

This compound is [Protein]-O-phospho-L-threonine.
KEGG compound C22693

Comment:
- Generic compound in reaction hierarchy

Cross-references:
- PubChem: 497620048
